# E3 ubiquitin-protein ligase Mdm2 (MDM2, UniProt Q00987)

Organism: Homo sapiens
EC: 2.3.2.27

## Regulation
Akt activates (+) E3 ubiquitin-protein ligase Mdm2
E3 ubiquitin-protein ligase Mdm2 inhibits (-) Cellular tumor antigen p53

## Function
E3 ubiquitin-protein ligase that mediates ubiquitination of p53/TP53, leading to its degradation by the proteasome. Inhibits p53/TP53- and p73/TP73-mediated cell cycle arrest and apoptosis by binding its transcriptional activation domain. Also acts as a ubiquitin ligase E3 toward itself and ARRB1. Permits the nuclear export of p53/TP53. Promotes proteasome-dependent ubiquitin-independent degradation of retinoblastoma RB1 protein. Inhibits DAXX-mediated apoptosis by inducing its ubiquitination and degradation. Component of the TRIM28/KAP1-MDM2-p53/TP53 complex involved in stabilizing p53/TP53. Also component of the TRIM28/KAP1-ERBB4-MDM2 complex which links growth factor and DNA damage response pathways. Mediates ubiquitination and subsequent proteasome degradation of DYRK2 in nucleus. Ubiquitinates IGF1R and SNAI1 and promotes them to proteasomal degradation (PubMed:12821780, PubMed:15053880, PubMed:15195100, PubMed:15632057, PubMed:16337594, PubMed:17290220, PubMed:19098711, PubMed:19219073, PubMed:19837670, PubMed:19965871, PubMed:20173098, PubMed:20385133, PubMed:20858735, PubMed:22128911). Ubiquitinates DCX, leading to DCX degradation and reduction of the dendritic spine density of olfactory bulb granule cells (By similarity). Ubiquitinates DLG4, leading to proteasomal degradation of DLG4 which is required for AMPA receptor endocytosis (By similarity).